Organism: Clostridium novyi NT
Source: RegPrecise 3
Regulator type: Transcription factor
Regulation mode: repressor
Size: 15 genes in 6 operons
Method: comparative genomics reconstruction; positions are relative to the first gene's start codon

Regulated operons:
Operon argC-argJ
  Sites: TTGAATAATTATACTA at -132 (score 5); TTGAATAATTATGCTT at -59 (score 4.9)
  argC (NT01CX_2379): N-acetyl-gamma-glutamyl-phosphate reductase (EC 1.2.1.38)
  argJ (NT01CX_2378): Glutamate N-acetyltransferase (EC 2.3.1.35) / N-acetylglutamate synthase (EC 2.3.1.1)
Operon carA-carB
  Sites: ATGTATAAATATGAAA at -77 (score 5.3); ATGTATAAAAATTCAA at -57 (score 5.1)
  carA (NT01CX_0383): Carbamoyl-phosphate synthase small chain (EC 6.3.5.5)
  carB (NT01CX_0382): Carbamoyl-phosphate synthase large chain (EC 6.3.5.5)
Operon argT
  Sites: TTGTATTATTATAAAT at -92 (score 5.2); ATGCATAAATATAAAA at -72 (score 5.3)
  argT (NT01CX_1828): Predicted arginine uptake transporter
Operon artP-artQ-artM
  Sites: TTTTAAAAATATGCAA at -267 (score 4.6); GTGTATAAATATAAAT at -115 (score 5); ATACATAAATATTCAT at -84 (score 4.8); TTGCATAATTATAAAT at -61 (score 5.4)
  artP (NT01CX_0932): Arginine ABC transporter, substrate-binding protein
  artQ (NT01CX_0933): Arginine ABC transporter, permease protein
  artM (NT01CX_0934): Arginine ABC transporter, ATP-binding protein
Operon artP2-artQ2-artM2-argG-argH
  Sites: ATATATAATTATAAAA at -254 (score 5.1); ATGTATAATAATACTG at -232 (score 4.5); TTGTATATGTATAAAA at -158 (score 4.8); TTGAATAAATATTCAT at -138 (score 5.3); TTGCATAATTATAATA at -115 (score 4.8); ATGTATAATTATTTAT at -95 (score 5.1); GTGTATAAATATGAAA at -10 (score 4.9)
  artP2 (NT01CX_0138): Arginine ABC transporter, substrate-binding protein
  artQ2 (NT01CX_0137): Arginine ABC transporter, permease protein
  artM2 (NT01CX_0136): Arginine ABC transporter, ATP-binding protein
  argG (NT01CX_0135): Argininosuccinate synthase (EC 6.3.4.5)
  argH (NT01CX_0134): Argininosuccinate lyase (EC 4.3.2.1)
Operon argB-argD
  Sites: AAGCATAATTATTCAA at -102 (score 4.9); TAGTATAATTATTCAA at -29 (score 5)
  argB (NT01CX_2380): Acetylglutamate kinase (EC 2.7.2.8)
  argD (NT01CX_2381): Acetylornithine aminotransferase (EC 2.6.1.11)

Regulon: ArgR regulon
Biological process: Arginine biosynthesis
Effector: Arginine
Regulator family: ArgR
Regulator locus tag: NT01CX_1986
Regulog: ArgR - Clostridia-1
